KCNA1: pathway-derived functional interactions
Reactome functional interaction network. Organism: Homo sapiens.

- KCNA1 is functionally linked, without direction, to [same complex] KCNAB1, KCNAB2, KCNAB3.